The Influenza A viroporin PB1-F2 (PB1-F2) Family (TC 1.A.102)
============================================================

Transporter Classification Database family. Class 1: Channels/Pores; subclass 1.A: α-Type Channels. 4 transport systems.

1.A.102.1.1  The PB1-F2 protein of 90 aas, and possibly a weakly hydrophobic C-terminal TMS, exhibits viroporin activity, transporting monovalent cations and Ca2+ (Hyser and Estes 2015).
Example: PB1-F2 of Influenza virus A
Substrates: calcium(2+)
Protein: PB1 (A4GCL7) - Protein PB1-F2 - Influenza A virus (strain A/USA:Iowa/1943 H1N1) - Host mitochondrion inner membrane

1.A.102.1.2  Influenza A virus PB1-F2 protein of 57 aas
Example: PB1-F2 of INfluenza A virus
Protein: AXH81214.1 - PB1-F2 protein - Influenza A virus

1.A.102.1.3  PB1-F2 protein of 57 aas and 0 TMSs
Example: PB1-F2 of Influenza A virus (A/chicken/Dongguan)
Protein: AJD12486.1 - PB1-F2 protein - Influenza A virus (A/chicken/Dongguan/1100/2014(mixed))

1.A.102.1.4  PB1-F2 viroporin of 90 aas. It is an influenza A virus-encoded proapoptotic mitochondrial protein that creates variably sized pores in planar lipid membranes (Chanturiya et al. 2004).
Example: PB1F2 of influenza A virus
Substrates: molecule
Protein: AFH41240 - AFH41240.1 PB1-F2 - Influenza A virus (A/swine/Iowa/A01049210/2010(H1N1))